Curated chemical-gene interactions, Comparative Toxicogenomics Database
Organism: Rattus norvegicus

Interactions in context:
- the compound inhibits the reaction [ABCC2 protein results in increased transport of estradiol-17 beta-glucuronide] (PMID 18436619)

Compound: abietic acid (MeSH C023710)
